Organism: not recorded
EC: 2.3.2.2
Copies in the complex: 2

Reactions catalysed
S-(methyl)glutathione + Water => L-Glutamic acid + Methyl-S-Cysteinylglycine
Glutathione + L-amino acid => (5-L-Glutamyl)-L-amino acid  + Cysteinylglycine

Enzyme or complex: Gamma-glutamyltransferase 6 (Gamma-glutamyl transpeptidase, isoform A, Ggt-1, UniProt Q95TL5)